HUS1: pathway-derived functional interactions
Reactome functional interaction network. Organism: Homo sapiens.

HUS1 acts on [activation, same complex, shared input] NBN.
HUS1 acts on [activation, same reaction] TREX2.
HUS1 acts on [activation] FAAP100, FANCA, FANCB, FANCC, FANCD2, FANCE, FANCF, FANCG, FANCI, FANCL, HES1, MCM2, MDM2, UBE2T.
HUS1 acts on [catalysis] TP53.
HUS1 acts on and is acted on by [activation, same complex, shared input] ATR.
HUS1 acts on and is acted on by [activation] CDK4.
HUS1 is acted on by [activation] YWHAZ.
HUS1 is acted on by [catalysis, same complex, shared input] RAD17, RFC2, RFC3, RFC4, RFC5, RPA1, RPA2, RPA3.
HUS1 is acted on by [catalysis] ERCC1, ERCC4.
HUS1 is functionally linked, without direction, to [same complex, shared input] ATM, ATRIP, BARD1, BLM, BRCA1, BRIP1, CDC6, CEP164, CHEK1, CLSPN, DKC1, DNA2, EXO1, HSP90AA1, KAT5, MRE11, PTGES3, RAD50, RAD51, RAD52, RBBP8, RHNO1, RMI1, RMI2, SMARCAL1, TERT, TIMELESS, TIPIN, TOP3A, TOPBP1, WRN.
HUS1 is functionally linked, without direction, to [same complex] RAD1, RAD9A, RAD9B.
HUS1 is functionally linked, without direction, to [shared input] BRCA2, SEM1.